# 6-phosphofructokinase, muscle type (ATP-dependent 6-phosphofructokinase subunit alpha, PFK1, UniProt P16861)

Organism: Saccharomyces cerevisiae S288C
EC: 2.7.1.11

## Reactions catalysed
Fructose 6-phosphate + Adenosine triphosphate => Fructose 1,6-bisphosphate + Adenosine diphosphate

## Function
Catalyzes the phosphorylation of D-fructose 6-phosphate to fructose 1,6-bisphosphate by ATP, the first committing step of glycolysis.